Candidate Homo sapiens genes, from OCR of the figure and alias matching: SOCS3, IL6, TNF

Caption: Cytokines secreted by monocyte subsets balance EC activation. Nonclassical/intermediate monocytes generate high levels of TNF once in proximity with EC, which causes upregulation of E-selectin expression at the EC surface. This in turn promotes secondary leukocyte recruitment. In normal inflammatory conditions, classical monocytes regulate the extent of nonclassical/intermediate monocyte–induced EC activation by secreting IL-6, which reduces surface expression of E-selectin via upregulation of SOCS3, a negative regulator of the JAK/STAT signaling pathway. In disease, potential changes in classical and nonclassical/intermediate monocyte recruitment may alter the balanced control of inflammation mediated by the regulation mediated by both subsets. C, classical monocyte; NC/I, nonclassical/intermediate monocyte.
Paper: Monocyte Subsets Coregulate Inflammatory Responses by Integrated Signaling through TNF and IL-6 at the Endothelial Cell Interface. Myriam Chimen, et al. J Immunol. 2017 Apr 1;198(7):2834-2843. PMC5357784, F5
Pathway figure: Cytokines secreted by monocyte subsets balance EC activation
